Gilbert2008_ElectrochemicalBiosensor (BioModels MODEL1173105855)

Publication: doi:10.1007/978-0-387-09655-1_15, doi:10.1007%2F978-0-387-09655-1_15

This a model from the article:
A Case Study in Model-driven Synthetic Biology
David Gilbert, Monika Heiner, Susan Rosser, Rachael Fulton, Xu Gu and Maciej Trybilo IFIP International Federation for Information Processing 2008; Volume 268:163-175 doi:10.1007/978-0-387-09655-1_15 ,
Abstract:
We report on a case study in synthetic biology, demonstrating the model-driven design of a self-powering electrochemical biosensor. An essential result of the design process is a general template of a biosensor, which can be instantiated to be adapted to specific pollutants. This template represents a gene expression network extended by metabolic activity. We illustrate the model-based analysis of this template using qualitative, stochastic and continuous Petri nets and related analysis techniques, contributing to a reliable and robust design.
This model was taken from the CellML repository and automatically converted to SBML.
The original model was: David Gilbert, Monika Heiner, Susan Rosser, Rachael Fulton, Xu Gu and Maciej Trybilo. (2007) - version01
The original CellML model was created by:
Cooling, Mike
The University of Auckland
The Bioengineering Institute


Rules and equations
- d(TF)/dt = -Jassociation + Jgain_TF - deltaTF * TF
- d(TFS)/dt = Jassociation - deltaTFS * TFS + Jgain_TFS
- d(PhzMS)/dt = Jgain_PhzMS - deltaPhzMS * PhzMS
- d(PYO)/dt = Jgain_PYO - deltaPYO * PYO + JPYOformation
- JTF_Device_TFgenerator = alphaTF
- Jgain_TFS = 0
- Jgain_TF = JTF_Device_TFgenerator + JTF_Device_PhzMSgenerator
- Jassociation = betaTFS * s * TF - kd * TFS
- JTF_Device_PhzMSgenerator = {betaTF * TFS / (gammaTF + TFS) if feedbackOn != 0; otherwise 0}
- JPhzMS = betaPhzMS * TFS / (gammaPhzMS + TFS)
- Jgain_PYO = 0
- Jgain_PhzMS = JPhzMS
- JPYOformation = alphaPYO * PhzMS

Parameters
time_temporalExistence (time) second; alphaTF = 0.05 uM per second; TFS = 0 uM; TF = 8.6207 uM; s = 5 uM; betaTFS = 1e+06 per uM per second; kd = 4e+06 per second; deltaTFS = 0.0003851 per second; deltaTF = 0.0058 per second; gammaPhzMS = 5 uM; betaPhzMS = 0.1 uM per second; gammaTF = 4 uM
betaTF = 0.07 uM per second; feedbackOn = 1; PhzMS = 0 uM; PYO = 0 uM; deltaPhzMS = 8.0225e-06 per second; alphaPYO = 1.3 per second; deltaPYO = 0.58 per second